MNXR193662: reaction in the MetaNetX namespace

Reaction: S-adenosyl-L-homocysteine + Escherichia coli serotype O:8 O antigen = alpha-D-Man-(1->3)-[alpha-D-Man-(1->3)-beta-D-Man-(1->2)-alpha-D-Man-(1->2)]n-alpha-D-Man-(1->3)-alpha-D-Man-(1->3)-alpha-D-Man-(1->3)-alphaGlcNAc-PP-Und + S-adenosyl-L-methionine
Not balanced or not checked.
Compounds:
- S-adenosyl-L-homocysteine (MNXM1102167; chebi:57856), C14H20N6O5S, charge 0, SMILES NC1=NC=NC2=C1N=CN2[C@@H]1O[C@H](CSCC[C@H]([NH3+])C(=O)[O-])[C@@H](O)[C@H]1O
- Escherichia coli serotype O:8 O antigen (MNXM1134109; metacycM:CPD-24087), C142H235NO78P2*, charge -2, SMILES CO[C@@H]1[C@H](O)[C@@H](O[*]O[C@@H]2[C@H](O)[C@H](O[C@@H]3[C@@H](O[C@@H]4[C@@H](O[C@@H]5[C@H](O)[C@H](O[C@@H]6[C@@H](O[C@@H]7[C@@H](O[C@@H]8[C@H](O)[C@H](O[C@@H]9[C@@H](O[C@@H]%10[C@@H](O[C@@H]%11[C@H](O)[C@@H](O[C@@H]%12[C@H](O)[C@@H](O[C@@H]%13[C@H](O)[C@@H](O[C@H]%14[C@H](O)[C@@H](CO)O[C@H](OP(=O)([O-])OP(=O)([O-])OC/C=C(/C)CC/C=C(/C)CC/C=C(/C)CC/C=C(/C)CC/C=C(/C)CC/C=C(/C)CC/C=C(/C)CC/C=C(/C)CC/C=C(\C)CC/C=C(\C)CCC=C(C)C)[C@@H]%14NC(C)=O)O[C@H](CO)[C@H]%13O)O[C@H](CO)[C@H]%12O)O[C@H](CO)[C@H]%11O)O[C@H](CO)[C@@H](O)[C@@H]%10O)O[C@H](CO)[C@@H](O)[C@@H]9O)O[C@H](CO)[C@H]8O)O[C@H](CO)[C@@H](O)[C@@H]7O)O[C@H](CO)[C@@H](O)[C@@H]6O)O[C@H](CO)[C@H]5O)O[C@H](CO)[C@@H](O)[C@@H]4O)O[C@H](CO)[C@@H](O)[C@@H]3O)O[C@H](CO)[C@H]2O)O[C@H](CO)[C@H]1O
- alpha-D-Man-(1->3)-[alpha-D-Man-(1->3)-beta-D-Man-(1->2)-alpha-D-Man-(1->2)]n-alpha-D-Man-(1->3)-alpha-D-Man-(1->3)-alpha-D-Man-(1->3)-alphaGlcNAc-PP-Und (MNXM1134108; metacycM:CPD-24086), C141H233NO78P2*, charge -2, SMILES CC(=O)N[C@H]1[C@@H](OP(=O)([O-])OP(=O)([O-])OC/C=C(/C)CC/C=C(/C)CC/C=C(/C)CC/C=C(/C)CC/C=C(/C)CC/C=C(/C)CC/C=C(/C)CC/C=C(/C)CC/C=C(\C)CC/C=C(\C)CCC=C(C)C)O[C@H](CO)[C@@H](O)[C@@H]1O[C@H]1O[C@H](CO)[C@@H](O)[C@H](O[C@H]2O[C@H](CO)[C@@H](O)[C@H](O[C@H]3O[C@H](CO)[C@@H](O)[C@H](O[C@H]4O[C@H](CO)[C@@H](O)[C@H](O)[C@@H]4O[C@H]4O[C@H](CO)[C@@H](O)[C@H](O)[C@@H]4O[C@@H]4O[C@H](CO)[C@@H](O)[C@H](O[C@H]5O[C@H](CO)[C@@H](O)[C@H](O)[C@@H]5O[C@H]5O[C@H](CO)[C@@H](O)[C@H](O)[C@@H]5O[C@@H]5O[C@H](CO)[C@@H](O)[C@H](O[C@H]6O[C@H](CO)[C@@H](O)[C@H](O)[C@@H]6O[C@H]6O[C@H](CO)[C@@H](O)[C@H](O)[C@@H]6O[C@@H]6O[C@H](CO)[C@@H](O)[C@H](O[*]O[C@H]7O[C@H](CO)[C@@H](O)[C@H](O)[C@@H]7O)[C@@H]6O)[C@@H]5O)[C@@H]4O)[C@@H]3O)[C@@H]2O)[C@@H]1O
- S-adenosyl-L-methionine (MNXM1363767; chebi:59789), C15H23N6O5S, charge 1, SMILES C[S+](CC[C@H]([NH3+])C(=O)[O-])C[C@H]1O[C@@H](N2C=NC3=C2N=CN=C3N)[C@H](O)[C@@H]1O
EC numbers: 2.1.1

The same reaction in each source database:
- MetaCyc RXN-22104: S-adenosyl-L-methionine + alpha-D-Man-(1->3)-[alpha-D-Man-(1->3)-beta-D-Man-(1->2)-alpha-D-Man-(1->2)]n-alpha-D-Man-(1->3)-alpha-D-Man-(1->3)-alpha-D-Man-(1->3)-alphaGlcNAc-PP-Und => Escherichia coli serotype O:8 O antigen + S-adenosyl-L-homocysteine + H+
